Defective OGG1 Substrate Binding

Organism: Homo sapiens
Source: Reactome R-HSA-9656255

OGG1 missense mutants reported in Alzheimer's disease, OGG1 A53T and OGG1 A288V, show decreased binding to 8 oxoguanine substrate (Mao et al. 2007).
PMID: 17426120

Part of: Defective Base Excision Repair Associated with OGG1

Steps:

(1) Defective OGG1 mutants show decreased binding to 8-oxoguanine
Failed reaction: it does not take place, and no products form. Normal inputs: (8oxoG:Cyt)-dsDNA + OGG1 mutants (8oxoG binding)
Compartment: nucleoplasm
OGG1 missense mutants reported in Alzheimer's disease, OGG1 A53T and OGG1 A288V, show decreased DNA glycosylase activity which is due to decreased binding to 8-oxoguanine substrate (Mao et al. 2007). Binding of OGG1 A53T and OGG1 A288V to 2,6-diamino-4-hydroxy-5-formamidopyrimidine (FapyG), a damaged ring-opened guanine that is also an OGG1 substrate, has not been tested.
Where:
  OGG1 mutants (8oxoG binding) = any of OGG1 A53T, OGG1 A288V
PMID: 17426120

Genes (1): OGG1